Organism: Synechococcus sp. (strain RCC307)

Sub-pathway: L-histidine from 5-phospho-alpha-D-ribose 1-diphosphate
Step 1 of 9: ATP phosphoribosyltransferase, gene hisG (SynRCC307_0838), UniProt A5GS82, EC 2.4.2.17
  1-(5-phospho-beta-D-ribosyl)-ATP + diphosphate = 5-phospho-alpha-D-ribose 1-diphosphate + ATP [RHEA:18473]
  Location: Cytoplasm
  Function: Catalyzes the condensation of ATP and 5-phosphoribose 1-diphosphate to form N'-(5'-phosphoribosyl)-ATP (PR-ATP). Has a crucial role in the pathway because the rate of histidine biosynthesis seems to be controlled primarily by regulation of HisG enzymatic activity.
  Evidence for the pathway: by sequence model
Step 1 of 9: ATP phosphoribosyltransferase regulatory subunit, gene hisZ (SynRCC307_1369), UniProt A5GTR3
  Location: Cytoplasm
  Function: Required for the first step of histidine biosynthesis. May allow the feedback regulation of ATP phosphoribosyltransferase activity by histidine.
  Evidence for the pathway: by sequence model
Step 4 of 9: 1-(5-phosphoribosyl)-5-[(5-phosphoribosylamino)methylideneamino] imidazole-4-carboxamide isomerase, gene hisA (SynRCC307_1010), UniProt A5GSQ4, EC 5.3.1.16
  1-(5-phospho-beta-D-ribosyl)-5-[(5-phospho-beta-D-ribosylamino)methylideneamino]imidazole-4-carboxamide = 5-[(5-phospho-1-deoxy-D-ribulos-1-ylimino)methylamino]-1-(5-phospho-beta-D-ribosyl)imidazole-4-carboxamide [RHEA:15469]
  Location: Cytoplasm
  Evidence for the pathway: by sequence model
Step 6 of 9: Imidazoleglycerol-phosphate dehydratase, gene hisB (SynRCC307_2290), UniProt A5GWD4, EC 4.2.1.19
  D-erythro-1-(imidazol-4-yl)glycerol 3-phosphate = 3-(imidazol-4-yl)-2-oxopropyl phosphate + H2O [RHEA:11040]
  Location: Cytoplasm
  Evidence for the pathway: by sequence model

Pathway: L-histidine biosynthesis (amino-acid biosynthesis) in Synechococcus sp. (strain RCC307).
